Six3os1 (MGI:MGI:1925118)
GO-CAM causal activity model. Organism: Mus musculus.

Annotated activities:
- Six3os1 acts causally upstream of or within regulation of photoreceptor cell differentiation [PMID 21936910]
- Six3os1 has protein binding; input Eya1 [PMID 21936910]
- Six3os1 has protein binding; input Smarce1 [PMID 21936910]
- Six3os1 has protein binding; input Ppp5c [PMID 21936910]
- Six3os1 has protein binding; input Ezh2 [PMID 21936910]
- Six3os1 has protein binding [PMID 21936910]
- Six3os1 has protein binding; input Eno1 [PMID 21936910]
- Six3os1 has protein binding; input Khdc4 [PMID 21936910]
Other statements:
- Six3os1 (located in cytoplasm (part of retinal bipolar neuron)) [PMID 21936910]
- Six3os1 (located in nucleus (part of retinal bipolar neuron)) [PMID 21936910]